# CRLR-RAMP1 complex

Organism: Homo sapiens

## Subunits
Calcitonin gene-related peptide type 1 receptor (CALCRL, UniProt Q16602). Receptor for calcitonin-gene-related peptide (CGRP) together with RAMP1 and receptor for adrenomedullin together with RAMP3 (By similarity). Receptor for adrenomedullin together with RAMP2. The activity of this receptor is mediated by G proteins which activate adenylyl cyclase.
Receptor activity-modifying protein 1 (RAMP1, UniProt O60894). Transports the calcitonin gene-related peptide type 1 receptor (CALCRL) to the plasma membrane. Acts as a receptor for calcitonin-gene-related peptide (CGRP) together with CALCRL.